LTK (leukocyte receptor tyrosine kinase)
Signalling relations curated in SPIKE. Organism: Homo sapiens.

- Member of: RTKs (family)
- Interacts with: PTPN1 [PMID 12237455]